Model illustrating the miRSNP → miRNA → risk gene → pathway effect PSD
Network and Pathway-Based Integrated Analysis Identified a Novel “rs28457673–miR-15/16/195/424/497 Family–IGF1R–MAPK Signaling Pathway” Axis Associated With Post-stroke Depression. Yan Li, et al. Front Cell Dev Biol. 2020;8:622424. PMC7870784, Figure 5

A model illustrating the miRSNP → miRNA → risk gene → pathway effect PSD.

Text mining of the figure suggests these Homo sapiens genes: MIR149, BDNF, JAK1, IGF1, PSD
